# Attractin (ATRN)
Organism: Homo sapiens

Ligands in cell-cell communication lists:
- agouti related protein homolog (AGRP): listed by Kirouac 2010